# YjiR2 regulon

Organism: Hahella chejuensis KCTC 2396
Source: RegPrecise 3
Regulator type: Transcription factor
Size: 1 genes in 1 operons
Method: comparative genomics reconstruction; positions are relative to the first gene's start codon

Regulated operons:
- PF01063. Site: CACAGTT-(17)-TACAGTG-(13)-AACTGTA-(23)-GCCTATA at -148 (score 15.4). Genes: PF01063 (HCH_06836): Aminotransferase, class IV.

Biological process: Metabolite transport
Regulator family: GntR/MocR
Regulator locus tag: HCH_06834
Regulog: YjiR2 - Oceanospirillales/Alteromonadales
